Increase, Cell cycle disruption leads to Decrease, Cell proliferation
Key event relationship 3363, AOP-Wiki
Upstream event: Increase, Cell cycle disruption
Downstream event: Decrease, Cell proliferation

Taxa (evidence): humans (high), mammals (high), fish (high), crustaceans (moderate), green algae (moderate)
Life stages: All life stages (moderate)
Sex: Unspecific (moderate)

Part of:
- Increase in reactive oxygen species leading to growth inhibition via oxidative DNA damage and cell cycle disruption (AOP 324)
- DBDPE-induced DNA damage increase in liver leading to Non-alcoholic fatty liver disease via liver steatosis and inhibition of regeneration (AOP 591)
- Excessive reactive oxygen species leading to growth inhibition via oxidative DNA damage (AOP 602)
- Excessive reactive oxygen species leading to growth inhibition via protein oxidation and cell cycle disruption (AOP 603)

Description:
This KER describes the causal and predictive relationship by which disruption of the cell cycle leads to decreased cell proliferation. Cell proliferation requires cells to progress through an ordered series of phases, including G1, S, G2 and M phase, with checkpoints that monitor cell size, DNA replication, DNA damage, spindle assembly and other conditions necessary for successful division. When these processes are disrupted, cells may arrest at a checkpoint, delay progression, fail to replicate DNA, fail mitosis, enter senescence, or undergo cell death. Any of these outcomes reduces the fraction of cells completing successful division and therefore decreases the net rate of cell proliferation (Hartwell and Weinert, 1989; Nurse, 2000; Malumbres and Barbacid, 2009).
The upstream KE is deliberately defined broadly as "cell cycle, disrupted" to preserve modularity across AOPs. It can include G0/G1 arrest, S-phase arrest, G2/M delay, mitotic arrest, checkpoint activation, failure of DNA synthesis, altered cyclin/CDK regulation, spindle checkpoint disruption or permanent cell-cycle exit. The downstream KE, "Decrease, Cell proliferation", refers to a reduction in the rate of increase in cell number or proliferative capacity, measured by cell counts, DNA synthesis, EdU/BrdU incorporation, Ki-67 or PCNA markers, colony formation, growth rate of unicellular organisms, or similar proliferation endpoints.

Evidence collection:
The evidence base for this KER was assembled as part of the ROS-growth AOP development workflow. The starting point was the AOP-Wiki Relationship 3363 page and the corresponding KE pages for Event 1505 and Event 1821. Existing AOP-Wiki content was used to confirm the upstream and downstream KE definitions and to ensure compatibility with other ROS-growth AOPs in which cell-cycle disruption and reduced proliferation are reused as modular components (AOP-Wiki, 2026a, 2026b).
Literature evidence was identified using a hybrid strategy combining targeted searching, AOP-helpFinder style term development, and manual expert curation. Search terms included combinations of "cell cycle disruption", "cell cycle arrest", "G1 arrest", "G2/M arrest", "DNA damage checkpoint", "p21", "cyclin-dependent kinase", "cell proliferation", "BrdU", "EdU", "Ki-67", "PCNA", "cell density", "colony formation", "oxidative stress", "DNA strand breaks", "zebrafish", "Chlamydomonas", "algae", "silver nanoparticles", and "cadmium". Studies were prioritized when they measured both upstream cell-cycle endpoints and downstream proliferation, cell-number, colony formation or growth endpoints in the same biological system.
During screening, studies were categorized according to whether they supported biological plausibility, empirical concordance or essentiality. The most informative studies were those that provided dose-response or temporal evidence showing that cell-cycle disruption occurred together with, or before, reduced proliferation. Mechanistic reviews and established cell-cycle biology references were used to support biological plausibility, whereas primary studies in algae, fish or mammalian/human cells were used for empirical support. Final inclusion and interpretation of evidence were based on expert curation rather than automated screening alone.

Biological plausibility:
Biological plausibility of this KER is high. Cell proliferation requires successful completion of the cell cycle. Checkpoints that delay or block progression are conserved control mechanisms that prevent cells from dividing when DNA is damaged, DNA replication is incomplete, chromosomes are not correctly attached to the spindle, or other cellular conditions are incompatible with successful division (Hartwell and Weinert, 1989; O'Connell et al., 2000; Nurse, 2000). If disruption persists, cells fail to complete mitosis, enter senescence, or activate cell death pathways, resulting in reduced net cell accumulation. The AOP-Wiki Event 1505 page similarly describes cell-cycle disruption as a disruption of G1, S, G2, M or G0 progression that can lead to decreased cell number (AOP-Wiki, 2026b).
The structural and functional relationship between the KEs is direct: the upstream KE alters the process required to generate daughter cells, while the downstream KE represents the measurable decrease in cell proliferation. Cyclins, cyclin-dependent kinases, checkpoint kinases, p53/p21 signaling, DNA damage response pathways and spindle checkpoint mechanisms all provide mechanistic links through which upstream cell-cycle disruption can reduce proliferation (Malumbres and Barbacid, 2009; Cuddihy and O'Connell, 2003).

Empirical evidence:
Empirical support for this KER is moderate to high. The relationship is supported by many studies across cell biology and toxicology showing that stressor-induced cell-cycle arrest or disruption is accompanied by decreased cell number, colony formation, DNA synthesis or population growth. Within the ROS-growth evidence set, the most relevant evidence comes from systems in which genotoxic or oxidative stress is associated with cell-cycle responses and reduced proliferation or cell accumulation. However, not every study measures the two KEs in the same time course, so the empirical call is not uniformly high across all taxa and stressor classes.
Empirical Evidence Table
Biological system | Stressor or perturbation | Evidence relevant to KER | Interpretation
Green algae | DNA-damaging agents such as zeocin or N-OH-2-AAF | DNA damage-induced changes in cell-cycle progression and division outcomes were reported in green algal systems, demonstrating that damage-associated cell-cycle responses can alter cell division behavior (David et al., 2009; Hlavová et al., 2011). | Supports relevance of cell-cycle disruption to algal cell division/proliferation, although responses can be species- and phase-specific.
Green algae, Chlamydomonas reinhardtii | Isoproturon and cadmium | The combined exposure reduced chlorophyll and photosynthetic performance, increased oxidative damage markers, and reduced algal fitness endpoints; this provides supporting context for stressor-induced disruption of growth-related cellular processes in algae (Qiu et al., 2024). | Supportive but indirect for this specific KER; strongest for stressor effects on growth and oxidative damage rather than a direct cell-cycle-to-proliferation linkage.
Embryonic zebrafish cells | Silver nanoparticles and ionic silver | Silver exposure triggered DNA damage/repair responses in embryonic zebrafish cells, with endpoints relevant to damage response and cell-cycle control (Quevedo et al., 2021). | Supports relevance of the DNA damage response/cell-cycle context in fish cell systems.
Human Jurkat T cells | Silver nanoparticles | AgNP exposure activated stress signaling and induced DNA damage, cell-cycle arrest and apoptosis; the study also reported cytotoxicity/viability effects (Eom and Choi, 2010). | Supports co-occurrence of cell-cycle arrest with impaired cell survival/proliferation in a human cell model.
Human and mammalian cells | Genotoxic and cell-cycle regulatory perturbations | Large mechanistic literature shows that checkpoint activation, CDK inhibition and cell-cycle arrest reduce DNA synthesis, mitotic entry and cell accumulation (Hartwell and Weinert, 1989; Cuddihy and O'Connell, 2003; Malumbres and Barbacid, 2009). | Provides broad empirical and mechanistic support for the general KER.

Uncertainties and inconsistencies:
The main uncertainty is that cell-cycle disruption is a broad upstream KE and can represent different biological states. Transient checkpoint activation may delay proliferation without causing a sustained decrease in cell number, whereas persistent arrest, mitotic failure or permanent cell-cycle exit has a stronger effect on proliferation. The magnitude of the downstream response therefore depends on the duration and reversibility of the upstream cell-cycle perturbation.
Another uncertainty is that decreased cell proliferation can be measured by multiple endpoints, including cell counts, DNA synthesis, colony formation or metabolic activity. Some assays, such as MTT or resazurin, may reflect both proliferation and viability/metabolic state, which can complicate interpretation. Additionally, cell-cycle disruption may lead to cell death in some contexts rather than simply decreased proliferation, so the downstream response may diverge depending on severity and cell type. In algal and early developmental systems, reduced population growth can result from both proliferation effects and other processes such as photosynthetic inhibition, energy depletion or cell death.

Known modulating factors:
Modulating factor | Details | Influence on KER | Supporting evidence
Cell type and proliferative state | Rapidly dividing, quiescent, differentiated, stem-like or senescent cells. | Rapidly dividing cells are more sensitive to cell-cycle disruption; quiescent or terminally differentiated cells may show little proliferation effect. | Nurse, 2000; Malumbres and Barbacid, 2009.
Cell-cycle phase at exposure | G1, S, G2 or M phase when the stressor occurs. | Phase determines whether disruption blocks DNA synthesis, mitotic entry, mitosis, or return to cycle; this affects time course and magnitude of proliferation decrease. | Hartwell and Weinert, 1989; Hlavová et al., 2011.
DNA damage response and checkpoint capacity | p53, p21, ATM/ATR, Chk1/Chk2 and related checkpoint pathways. | Strong checkpoint activation can increase arrest and decrease proliferation; impaired checkpoints may permit division with damage or shift outcome toward cell death. | O'Connell et al., 2000; Cuddihy and O'Connell, 2003.
Repair capacity and stressor severity | Extent and persistence of DNA damage, oxidative stress or spindle disturbance. | Mild, reversible disruption may delay proliferation; severe or persistent disruption can cause permanent arrest, senescence or cell death. | Cuddihy and O'Connell, 2003; Eom and Choi, 2010.
Compensatory growth and recovery | Post-exposure recovery, tissue repair and regenerative proliferation. | Recovery mechanisms can reduce the apparent downstream effect on proliferation if the upstream disruption is transient. | Malumbres and Barbacid, 2009.

Quantitative understanding:
Quantitative understanding of this KER is moderate. The qualitative relationship is well established: cells that cannot progress through the cell cycle cannot complete division, and sustained arrest therefore reduces proliferation. However, a general quantitative model that predicts the magnitude of decreased proliferation from a given measure of cell-cycle disruption has not been established across species, cell types, stressors and assay platforms.

Response-response relationship:
The relationship can be quantified in specific experimental systems by relating the fraction of cells in each cell-cycle phase, the proportion of cells positive for DNA synthesis markers such as BrdU or EdU, mitotic index, checkpoint marker intensity, or duration of arrest to subsequent changes in cell number, population doubling time or colony-forming ability. The time scale varies from hours for checkpoint activation and DNA synthesis inhibition to days for measurable reductions in population growth or colony formation. The relationship is expected to be nonlinear: a transient delay may produce limited or reversible effects, whereas persistent arrest or permanent cell-cycle exit can sharply reduce proliferation.
Quantitative prediction is complicated by several factors, including baseline growth rate, synchronization state of the cell population, cell-cycle phase at exposure, checkpoint competence, repair capacity, cell death, and assay choice. Therefore, quantitative interpretation should be made within a defined biological system and ideally with paired upstream and downstream measurements collected across multiple time points and exposure concentrations.

Taxonomic applicability:
This KER is applicable to proliferating eukaryotic cells and tissues in which cell-cycle progression is required for cell number increase. It is broadly relevant across algae, invertebrates, fish, mammals and human-derived cell systems when the cells or tissues under study are actively proliferating or can be stimulated to proliferate. Applicability is strongest for developmental, regenerative, immune, epithelial, tumor, algal growth or cell culture contexts, where decreased cell proliferation is readily measured.
The KER is less directly applicable to terminally differentiated non-dividing cells or tissues in which proliferation is not a meaningful endpoint. It should also be interpreted carefully when decreased proliferation is inferred from metabolic viability assays alone, because changes in ATP, mitochondrial activity or cytotoxicity may confound proliferation measurements. Species, sex and life stage are best viewed as modifiers of sensitivity rather than determinants of whether the relationship can occur.

References:
AOP-Wiki. 2026a. Relationship 3363: Cell cycle, disrupted leads to Decrease, Cell proliferation. AOP-Wiki. Accessed 14 May 2026.
AOP-Wiki. 2026b. Event 1505: Cell cycle, disrupted. AOP-Wiki. Accessed 14 May 2026.
Cuddihy AR, O'Connell MJ. 2003. Cell-cycle responses to DNA damage in G2. International Review of Cytology 222:99-140. https://doi.org/10.1016/S0074-7696(02)22013-6.
Eom HJ, Choi J. 2010. p38 MAPK activation, DNA damage, cell cycle arrest and apoptosis as mechanisms of toxicity of silver nanoparticles in Jurkat T cells. Environmental Science & Technology 44(21):8337-8342. https://doi.org/10.1021/es1020668.
Hartwell LH, Weinert TA. 1989. Checkpoints: controls that ensure the order of cell cycle events. Science 246(4930):629-634. https://doi.org/10.1126/science.2683079.
Hlavová M, Čížková M, Vítová M, Bišová K, Zachleder V. 2011. DNA damage during G2 phase does not affect cell cycle progression of the green alga Scenedesmus quadricauda. PLoS ONE 6(5):e19626. https://doi.org/10.1371/journal.pone.0019626.
Malumbres M, Barbacid M. 2009. Cell cycle, CDKs and cancer: a changing paradigm. Nature Reviews Cancer 9(3):153-166. https://doi.org/10.1038/nrc2602.
Nurse P. 2000. A long twentieth century of the cell cycle and beyond. Cell 100(1):71-78. https://doi.org/10.1016/S0092-8674(00)81684-0.
O'Connell MJ, Walworth NC, Carr AM. 2000. The G2-phase DNA-damage checkpoint. Trends in Cell Biology 10(7):296-303. https://doi.org/10.1016/S0962-8924(00)01773-6.
Qiu CB, Tang J, Chen G, Yang H, Liu J. 2024. Single and joint bioaccumulation and toxicity of isoproturon and cadmium in green algae (Chlamydomonas reinhardtii). Chemical and Biological Technologies in Agriculture 11:97. https://doi.org/10.1186/s40538-024-00628-3.
Quevedo AC, Lynch I, Valsami-Jones E. 2021. Cellular repair mechanisms triggered by exposure to silver nanoparticles and ionic silver in embryonic zebrafish cells. Environmental Science: Nano 8(9):2507-2522. https://doi.org/10.1039/D1EN00422K.